Vitamin D2 (cpd03224) in ModelSEED biochemistry

formula C28H44O, charge 0, mass 396.0; SMILES C=C1CC[C@H](O)C/C1=C/C=C1\CCC[C@]2(C)[C@@H]([C@H](C)/C=C/[C@H](C)C(C)C)CC[C@@H]12; InChIKey MECHNRXZTMCUDQ-RKHKHRCZSA-N

Synonyms: (+)-vitamin D2; (3S,5Z,7E,22E)-9,10-secoergosta-5,7,10(19),22-tetraen-3-ol; (3beta,5Z,7E,22E)-9,10-secoergosta-5,7,10(19),22-tetraen-3-ol; (5Z,7E,22E)-(3S)-9,10-seco-5,7,10(19),22-ergostatetraen-3-ol; (5Z,7E,22E)-(3S)-9,10-secoergosta-5,7,10(19),22-tetraen-3-ol; Buco-D; Decaps; Dee-Ron

KEGG C05441; MetaCyc VITAMIN_D2; ChEBI 28934; BiGG vitd2

Formed in:
- Ergosterol + hn <=> Vitamin D2 (rxn11990)
- Ergosterol + UV <=> Vitamin D2 (rxn42193)
Consumed in:
- Vitamin D2 => Ergosterol (rxn02613)
- O2 + Vitamin D2 + reduced [NADPH--hemoprotein reductase] <=> H2O + H+ + 25-hydroxyvitamin D2 + oxidized [NADPH--hemoprotein reductase] (rxn52313)